WBSCR22, Williams Beuren syndrome chromosome region 22 (Homo sapiens)
============================================================

Lipid-related gene in the LIPID MAPS Proteome Database (LMP002129). Gene ID 114049. UniProt O43709.

Synonyms: HASJ4442; HUSSY-3; MERM1; PP3381; WBMT
Alternate names: probable 18S rRNA (guanine-N(7))-methyltransferase; bud site selection protein 23 homolog; metastasis-related methyltransferase 1; ribosome biogenesis methyltransferase WBSCR22; Williams-Beuren syndrome chromosomal region 22 protein; Williams-Beuren candidate region putative methyltransferase
Map Location: 7q11.23
EC Number: 2.1.1.-
Summary: This gene encodes a protein containing a nuclear localization signal and an S-adenosyl-L-methionine binding motif typical of methyltransferases, suggesting that the encoded protein may act on DNA methylation. This gene is deleted in Williams syndrome, a multisystem developmental disorder caused by the deletion of contiguous genes at 7q11.23. Alternatively spliced transcript variants have been found. [provided by RefSeq, Feb 2011]
Catalytic Activity: S-adenosyl-L-methionine + guanine in 18S rRNA = S-adenosyl-L-homocysteine + N(7)-methylguanine in 18S rRNA.
Disease: Note=WBSCR22 is located in the Williams-Beuren syndrome (WBS) critical region. WBS results from a hemizygous deletion of several genes on chromosome 7q11.23, thought to arise as a consequence of unequal crossing over between highly homologous low-copy repeat sequences flanking the deleted region. Haploinsufficiency of WBSCR22 may be the cause of certain cardiovascular and musculo-skeletal abnormalities observed in the disease.
Function: S-adenosyl-L-methionine-dependent methyltransferase that specifically methylates the N(7) position of a guanine in 18S rRNA (By similarity). Important for biogenesis end export of the 40S ribosomal subunit independent on its methyltransferase activity. Locus-specific steroid receptor coactivator. Potentiates transactivation by glucocorticoid (NR3C1), mineralocorticoid (NR3C2), androgen (AR) and progesterone (PGR) receptors. Required for the maintenance of open chromatin at the TSC22D3/GILZ locus to facilitate NR3C1 loading on the response elements. Required for maintenance of dimethylation on histone H3 'Lys-79' (H3K79me2), although direct histone methyltransferase activity is not observed in vitro (PubMed:24488492). {ECO
Induction: Up-regulated in CD8+ T lymphocytes by treatment with anti-CD3 and in B lymphocytes by treatment with CD40 ligand and anti-B cell receptor antibody. In macrophages, no induction following LPS treatment. Down-regulated by a combined treatment with TNF and IFNG (at protein level).
Ptm: May be ubiquitinated and targeted to degradation in response to proinflammatory cytokine signaling.
Similarity: Belongs to the class I-like SAM-binding methyltransferase superfamily. BUD23/WBSCR22 family.
Subcellular Location: Nucleus. Nucleus, nucleolus . Cytoplasm. Note=Localized diffusely throughout the nucleus and the cytoplasm. Localization is not affected by glucocorticoid treatment.
Subunit: Interacts with GRIP1.
Tissue Specificity: Widely expressed, with high levels in heart, skeletal muscle and kidney. Detected at high levels in bronchial brushings and in normal lung (at protein level). In fetal lung tissue, expressed in the developing bronchial lumen lining cells (at protein level). Tends to be down-regulated in lungs affected by inflammatory diseases or neoplasia (at protein level). Expressed in immune cells, including B and T lymphocytes and macrophages. {ECO
GO function: methyltransferase activity (NAS); poly(A) RNA binding (IDA)
GO process: chromatin modification (IEA); regulation of transcription, DNA-templated (IEA); rRNA processing (IEA); transcription, DNA-templated (IEA)
GO component: cytoplasm (IEA); nucleus (IEA)
Domains: Methyltransferase type 11; S-adenosyl-L-methionine-dependent methyltransferase; Uncharacterised protein family, methyltransferase, Williams-Beuren syndrome